Enzyme: GDP-mannose:cellobiosyl-diphosphopolyprenol alpha-mannosyltransferase
EC 2.4.1.252
Class: Transferases > Glycosyltransferases > Hexosyltransferases
Systematic name: GDP-mannose:D-Glc-beta-(1->4)-Glc-alpha-1-diphospho-ditrans,octacis-undecaprenol 3-alpha-mannosyltransferase
Also called: GumH; AceA; alpha1,3-mannosyltransferase AceA

Reaction
  GDP-mannose + D-Glc-beta-(1->4)-Glc-alpha-1-diphospho-ditrans,octacis-undecaprenol = GDP + D-Man-alpha-(1->3)-D-Glc-beta-(1->4)-D-Glc-alpha-1-diphospho-ditrans,octacis-undecaprenol

Reactions in KEGG
  GDP-mannose + D-Glc-beta-(1->4)-Glc-alpha-1-diphospho-ditrans,octacis-undecaprenol <=> GDP + D-Man-alpha-(1->3)-D-Glc-beta-(1->4)-D-Glc-alpha-1-diphospho-ditrans,octacis-undecaprenol (R09733)

Substrates
  GDP-mannose; D-Glc-beta-(1->4)-Glc-alpha-1-diphospho-ditrans,octacis-undecaprenol

Products
  GDP; D-Man-alpha-(1->3)-D-Glc-beta-(1->4)-D-Glc-alpha-1-diphospho-ditrans,octacis-undecaprenol

Comment
  In the bacterium Gluconacetobacter xylinus (previously known as Acetobacter xylinum) the enzyme is involved in the biosynthesis of the exopolysaccharide acetan [1]. In Xanthomonas campestris the enzyme is involved in the biosynthesis of the exopolysaccharide xanthan [5].

Orthologs
  alpha-1,3-mannosyltransferase (gumH, aceA, K13657)

History
  EC 2.4.1.252 created 2011

References
  Geremia RA et al. Expression and biochemical characterisation of recombinant AceA, a bacterial alpha-mannosyltransferase. Mol Gen Genet 261:933-40 (1999) PMID:10485283
  Abdian PL et al. Identification of essential amino acids in the bacterial alpha -mannosyltransferase aceA. J Biol Chem 275:40568-75 (2000) PMID:11001941
  Petroni EA and Ielpi L. Isolation and nucleotide sequence of the GDP-mannose:cellobiosyl-diphosphopolyprenol alpha-mannosyltransferase gene from Acetobacter xylinum. J Bacteriol 178:4814-21 (1996) PMID:8759843
  Lellouch AC et al. Phytanyl-pyrophosphate-linked substrate for a bacterial alpha-mannosyltransferase. Biochem Biophys Res Commun 272:290-2 (2000) PMID:10872841
  Katzen F et al. Xanthomonas campestris pv. campestris gum mutants: effects on xanthan biosynthesis and plant virulence. J Bacteriol 180:1607-17 (1998) PMID:9537354
